Reaction: Phosphatidylinositol(16:1(9Z)/18:2(9Z,12Z)) + phosphate = 1-Phosphatidyl-1D-myo-inositol 3-phosphate(16:1(9Z)/18:2(9Z,12Z)) + H2O
Not balanced or not checked.
Compounds:
- Phosphatidylinositol(16:1(9Z)/18:2(9Z,12Z)) (MNXM1093614; biggM:pail1619Z182n6)
- phosphate (MNXM9; chebi:43474), HO4P, charge -2, SMILES [H]OP(=O)([O-])[O-]
- 1-Phosphatidyl-1D-myo-inositol 3-phosphate(16:1(9Z)/18:2(9Z,12Z)) (MNXM1093634; biggM:pail3p1619Z182n6)
- H2O (WATER; mnx:WATER), H2O, charge 0, SMILES [H]O[H]

The same reaction in each source database:
- BiGG: Phosphate + Phosphatidylinositol(16:1(9Z)/18:2(9Z,12Z)) = H2O H2O + 1-Phosphatidyl-1D-myo-inositol 3-phosphate(16:1(9Z)/18:2(9Z,12Z))

Names: Phosphatidylinositol 3-phosphatase (16:1(9Z)/18:2(9Z,12Z))

Source identifiers: BiGG PIP3P_HDE_LNA_c
MetaNetX MNXR160775
